Automatic matches of the figure's words to Homo sapiens gene names (unchecked): C3, CDC25C, CDC25A, CDC25B

Caption: In the presence of MB or other respiratory inhibitors, cellular ATP levels are low. Under these conditions, GTP-bound Ras1 is rapidly turned over to GDP-bound Ras1 in a Cyr1-Ira2 dependent manner repressing the input of filamentation inducing signals and hyphal formation does not occur (upper panel). Under control conditions (no inhibition) ATP levels are high due to efficient oxidative metabolism and slow growth. In the presence of inducing signals GTP-bound Ras1 can accumulate probably because Cyr1 does not stabilize the interaction of Ras1 with Ira2. GTP-Ras1 can now effectively bind to and activate Cyr1 resulting in filamentation (lower panel). MDPs: muramyl dipeptides; HCO3¯: bicarbonate.
Paper: Mitochondrial Activity and Cyr1 Are Key Regulators of Ras1 Activation of C. albicans Virulence Pathways. Nora Grahl, et al. PLoS Pathog. 2015 Aug;11(8):e1005133. PMC4552728, F9
Pathway figure: Mitochondrial Activity and Cyr1 Are Key Regulators of Ras1 Activation of C. albicans Virulence Pathways
